gluconolactonase
Rhea reaction RHEA:10440

Enzyme classification: EC 3.1.1.17, gluconolactonase
Equation: D-glucono-1,5-lactone + H2O = D-gluconate + H(+)
Left side:
- D-glucono-1,5-lactone: CHEBI:16217; formula C6H10O6, charge 0; SMILES O=C1O[C@H](CO)[C@@H](O)[C@H](O)[C@H]1O
- H2O [water]: CHEBI:15377; formula H2O, charge 0; SMILES O
Right side:
- D-gluconate: CHEBI:18391; formula C6H11O7, charge -1; SMILES O=C([O-])[C@H](O)[C@@H](O)[C@H](O)[C@H](O)CO
- H(+) [hydron]: CHEBI:15378; formula H, charge 1; SMILES [H+]
Reaction SMILES (left to right): O=C1O[C@H](CO)[C@@H](O)[C@H](O)[C@H]1O.[H]O[H]>>O=C([O-])[C@H](O)[C@@H](O)[C@H](O)[C@H](O)CO.[H+]
Status: approved, chemically balanced.
Gene Ontology function: GO:0004341 gluconolactonase activity
Cross-references: EcoCyc GLUCONOLACT-RXN; MetaCyc GLUCONOLACT-RXN; KEGG R01519
Comment: This reaction can occur spontaneously.

Enzymes curated in Swiss-Prot (13 proteins, 13 organisms):
- Homo sapiens (Human): RGN, Regucalcin (Q15493; experimental; PMID:20329768, PMID:23349732)
- Mus musculus (Mouse): Rgn, Regucalcin (Q64374; experimental; PMID:23349732)
- Rattus norvegicus (Rat): Rgn, Regucalcin (Q03336; experimental; PMID:16585534)
- Bos taurus (Bovine): RGN, Regucalcin (Q9TTJ5)
- Danio rerio (Zebrafish) (Brachydanio rerio): rgn, Regucalcin (Q6TLF6)
- Gallus gallus (Chicken): RGN, Regucalcin (Q9I923)
- Macaca fascicularis (Crab-eating macaque) (Cynomolgus monkey): RGN, Regucalcin (Q2PFX5)
- Oryctolagus cuniculus (Rabbit): RGN, Regucalcin (Q9TTJ6)
- Pongo abelii (Sumatran orangutan) (Pongo pygmaeus abelii): RGN, Regucalcin (Q5R837)
- Sus scrofa (Pig): RGN, Regucalcin (Q06AA3)
- Xenopus laevis (African clawed frog): rgn, Regucalcin (Q9I922)
- Xenopus tropicalis (Western clawed frog) (Silurana tropicalis): rgn, Regucalcin (Q6DF62)
- Zymomonas mobilis subsp. mobilis (strain ATCC 31821 / ZM4 / CP4): gnl, Gluconolactonase (Q01578; curator inference; PMID:1482681)

Literature: PMID:16585534, PMID:12005536, PMID:11179980, PMID:20329768, PMID:23349732
